Pathway figure: Schematic diagram for the activation of ER-stress pathway in testis of ZnO NPs-male mice
Paper: ZnO Nanoparticles Induced Male Reproductive Toxicity Based on the Effects on the Endoplasmic Reticulum Stress Signaling Pathway. Yizhou Tang, et al. Int J Nanomedicine. 2019;14:9563-9576. PMC6900315, F7

Caption: Schematic diagram for the activation of ER-stress pathway in testis of ZnO NPs-male mice. Simultaneous mitochondrial apoptosis caused imbalance in the Bax/Bcl-2 signaling. “↑” activation, “⊥” inactivation, “P” phosphorylation and “工” antagonism.
